Organism: Homo sapiens
Source: UniProt family, family

Members (6):
- CCDC30, PDRG1, PFDN1, PFDN2, PFDN4, PFDN6

Category: Prefoldin subunit beta